PHOSPHO-RSTB (cpd29520) in ModelSEED biochemistry

Formed in:
- ATP + RSTB-MONOMER <=> ADP + PHOSPHO-RSTB (rxn28149)
Consumed in:
- PHOSPHO-RSTB + RSTA-MONOMER <=> PHOSPHO-RSTA + RSTB-MONOMER (rxn28148)